Ccdc106: innate immunity interactions
Curated in InnateDB. Organism: Mus musculus.

Ccdc106 interacts with Irf8 (physical association; Ccdc106 dna). chromatin immunoprecipitation array, macrophage, ascites, PMID 21731497